A KEGG ortholog group

Reactions catalysed
  5alpha-Pregnane-3,20-dione + NADP+ <=> Progesterone + NADPH + H+ (R02208)
  Dihydrotestosterone + NADP+ <=> Testosterone + NADPH + H+ (R02497)
  11-Deoxycorticosterone + NADPH + H+ <=> 5alpha-Dihydrodeoxycorticosterone + NADP+ (R08954)
  5alpha-Androstane-3,17-dione + NADP+ <=> Androstenedione + NADPH + H+ (R10242)
  5alpha-Pregnan-17alpha-ol-3,20-dione + NADP+ <=> 17alpha-Hydroxyprogesterone + NADPH + H+ (R13215)

Pathways
  Steroid hormone biosynthesis (map00140)
  Metabolic pathways (map01100)

Modules
  C19-Steroid hormone biosynthesis, pregnenolone => testosterone => dihydrotestosterone (M00976)
  C19-Steroid hormone biosynthesis (androgen backdoor pathway), pregnenolone => androsterone => dihydrotestosterone (M00977)

Functional classification
  Enzymes > 1. Oxidoreductases > 1.3  Acting on the CH-CH group of donors > 1.3.1  With NAD+ or NADP+ as acceptor > 1.3.1.22  3-oxo-5alpha-steroid 4-dehydrogenase (NADP+)

This ortholog is 3-oxo-5-alpha-steroid 4-dehydrogenase 1.
KEGG ortholog K12343
Symbol: SRD5A1
EC: 1.3.1.22

Genes in model organisms
  Homo sapiens (human): SRD5A1
  Mus musculus (house mouse): Srd5a1
  Caenorhabditis elegans (nematode): srdf-2.1, srdf-2.2
  Rattus norvegicus (rat): Srd5a1
  Danio rerio (zebrafish): srd5a1
  Schizosaccharomyces pombe (fission yeast): SPOM_SPAC9.08C

Cross-references
  GO: 0047751

References
  Andersson S and Russell DW. Structural and biochemical properties of cloned and expressed human and rat steroid 5 alpha-reductases. Proc Natl Acad Sci U S A 87:3640-4 (1990) PMID:2339109
